Pathway figure: Identification of miRNomes reveals ssc-miR-30d-R_1 as a potential therapeutic target for PRRS viral infection
Paper: Identification of miRNomes reveals ssc-miR-30d-R_1 as a potential therapeutic target for PRRS viral infection. Chengmin Wang, et al. Sci Rep. 2016;6:24854. PMC4846818, F5
Possible Homo sapiens genes, matched automatically to the figure's text: TLR4, MYD88, NFKB1

Caption: PRRSV infection downregulates the expression of ssc-miR-30d_R-1 (targets TLR4), which activates the TLR4/MyD88/NF-κB signaling pathway, resulting in promotion of PRRSV replication. Conversely, overexpression of the ssc-miR-30d_R-1 mimic inhibits TLR4, which inhibits the TLR4/MyD88/NF-κB signaling pathway, resulting in reduced PRRSV replication.
